The Pore-forming NADPH-dependent 1-Acyldihydroxyacetone Phosphate Reductase (Ayr1) Family (TC 1.A.115)

Transporter Classification Database family. Class 1: Channels/Pores; subclass 1.A: α-Type Channels.

The Pore-forming NADPH-dependent 1-Acyldihydroxyacetone Phosphate Reductase (Ayr1) Family The short-chain dehydrogenase-related protein Ayr1 forms an NADPH-regulated channel in lipid bilayers and in the outer mitochondrial membrane (Krüger et al. 2017). It conducts ions across the outer membrane (Checchetto and Szabo 2018).